The small hydrophilic YodL domain/protein (YodL) Family (TC 8.A.42)
============================================================

Transporter Classification Database family. Class 8: Accessory Factors Involved in Transport; subclass 8.A: Auxiliary transport proteins.

The small cytoplasmic YodL protein of 104 aas in Bacillus subtilis can be found as individual proteins or as internal domains in Ni2+/Co2+ transport proteins of the NicO family (TC# 2.A.113). The yodL gene in B. subtilis is adjacent to yodM and probably in the same operon. YodM is probably a phsophatidic acid phosphatase. The YodL domain is sandwiched in between the two 3 TMS NicO domains in proteins with TC#s 2.A.113.1.1 - 2.A.113.1.3 but is absent in TC#s 2.A.52.2.4-6 which however are very sequence similar to TC#s 2.A.52.2.1-3 in the NicO domains. These 3 TMS NicO domains may correspond to TMSs 2-4 and 6-8 in the 8 TMS NiCoT homologues (TC#s 1.A.52.1.1 - 4), but these two groups of proteins are very sequence divergent to each other.